Reaction: 3 Malonyl-CoA + 2-Coumaroyl-CoA <-> Unknown + 4 Coenzyme A + 3 CO2 (SABIO-RK)

Ruta graveolens: acridone synthase (EC 2.3.1.159).
  2-Coumaroyl-CoA + Malonyl-CoA => Unknown + Coenzyme A + CO2; recombinant; pH 7, 25 °C; kcat 0.0003333 s^-1, Km(2-Coumaroyl-CoA) 2.05e-05 M, kcat/Km(2-Coumaroyl-CoA) 19.5 M^-1 s^-1, concentration(2-Coumaroyl-CoA) 5e-07 to 0.00018 M, concentration(Malonyl-CoA) 0.0005 M